# polynucleotide 5'-triphosphatase
KEGG ortholog K01098
Symbol: CET1
EC: 3.6.1.74

Reactions catalysed
- 5'-Triphospho-[mRNA] + H2O <=> (5')ppPur-mRNA + Orthophosphate (R10814)

Functional classification
- KEGG Orthology (KO) > Brite Hierarchies > Protein families: genetic information processing > Messenger RNA biogenesis
- Enzymes > 3. Hydrolases > 3.6  Acting on acid anhydrides > 3.6.1  In phosphorus-containing anhydrides > 3.6.1.74  mRNA 5'-phosphatase
- Messenger RNA biogenesis > Eukaryotic type > mRNA processing factors > 5' end processing > Capping factors

Genes in model organisms
- Saccharomyces cerevisiae (budding yeast): CTL1, CET1
- Schizosaccharomyces pombe (fission yeast): pct1

References
- Lidschreiber M et al. Cap completion and C-terminal repeat domain kinase recruitment underlie the initiation-elongation transition of RNA polymerase II. Mol Cell Biol 33:3805-16 (2013) doi:10.1128/MCB.00361-13
